Regulator: ZNF25 (zinc finger protein 25)
Species: Homo sapiens
Database: CollecTRI2
Regulator class: DNA-binding transcription factor
Content: signed links from curated resources and from text mining of abstracts (ExTRI2); counts in brackets are statements of an increase or a decrease

Activated targets (1):
- ALPP (alkaline phosphatase, placental): ExTRI2; PMID 27814695
